Nitrendipine
Canis lupus familiaris, Comparative Toxicogenomics Database, MeSH D009568

Effects on cell and tissue processes:
- Nitrendipine results in decreased regulation of blood pressure, in Blood Vessels (PMID 1689412)
